Nhs (MGI:MGI:2684894)
GO-CAM causal activity model. Organism: Mus musculus.

Annotated activities:
- Nhs acts causally upstream of or within lens development in camera-type eye (results in development of lens) [mutant phenotype: PMID 8282045]
- Nhs acts causally upstream of or within cell differentiation (occurs in lens) [mutant phenotype: PMID 8282045]